MNXR116387: RXN-10459.c

Reaction: L-leucine + ATP + a jasmonate = diphosphate + a jasmonoyl-L-leucine + H(+) + AMP
Mass and charge balanced.
Compounds:
- L-leucine (MNXM1106761; chebi:57427), C6H13NO2, charge 0, SMILES CC(C)C[C@H]([NH3+])C(=O)[O-]
- ATP (MNXM3; chebi:30616), C10H12N5O13P3, charge -4, SMILES NC1=NC=NC2=C1N=CN2[C@@H]1O[C@H](COP(=O)([O-])OP(=O)([O-])OP(=O)([O-])[O-])[C@@H](O)[C@H]1O
- a jasmonate (MNXM733251; chebi:136184), C12H17O3, charge -1, SMILES CC/C=C\CC1C(=O)CCC1CC(=O)[O-]
- diphosphate (MNXM11; chebi:33019), HO7P2, charge -3, SMILES [H]OP(=O)([O-])OP(=O)([O-])[O-]
- a jasmonoyl-L-leucine (MNXM18787; metacycM:Jasmonoyl-Leucines), C18H28NO4, charge -1, SMILES CC/C=C\CC1C(=O)CCC1CC(=O)N[C@@H](CC(C)C)C(=O)[O-]
- H(+) (MNXM1; mnx:PROTON), H, charge 1, SMILES [H+]
- AMP (MNXM728294; chebi:456215), C10H12N5O7P, charge -2, SMILES NC1=NC=NC2=C1N=CN2[C@@H]1O[C@H](COP(=O)([O-])[O-])[C@@H](O)[C@H]1O
EC numbers: 6.3.-.-; 6.3.2.52 (jasmonoyl--L-amino acid ligase)

The same reaction in each source database:
- MetaCyc RXN-10459: a jasmonate + L-leucine + ATP => a jasmonoyl-L-leucine + AMP + diphosphate + H+
- ModelSEED rxn20932 (RXN-10459.c): ATP + L-Leucine + Jasmonic-Acids = PPi + AMP + 2 H+ + Jasmonoyl-Leucines
